Psma4 (MGI:MGI:1347060)
Organism: Mus musculus
Type: Gene Ontology causal activity model

Other statements:
- Psma4 (part of proteasome core complex) [PMID 20498273]